Organism: Prochlorococcus marinus subsp. pastoris (strain CCMP1986 / NIES-2087 / MED4)

Sub-pathway: glutathione from L-cysteine and L-glutamate
Step 2 of 2: Glutathione synthetase, gene gshB (PMM0178), UniProt Q7TUG9, EC 6.3.2.3
  gamma-L-glutamyl-L-cysteine + glycine + ATP = glutathione + ADP + phosphate + H(+) [RHEA:13557]
  Cofactors: Mg(2+), Mn(2+)
  Evidence for the pathway: by sequence model

Pathway: glutathione biosynthesis (sulfur metabolism) in Prochlorococcus marinus subsp. pastoris (strain CCMP1986 / NIES-2087 / MED4).
